4-toluenesulfonate degradation I

Source: MetaCyc pathway diagram

Identifier: TOLSULFDEG-PWY

Processes:
1. H+ + NADH + 4-toluenesulfonate + O2 => H2O + 4-sulfobenzyl alcohol + NAD+
   catalysed by: 4-toluene-sulfonate monooxygenase / 4-toluene-carboxylate monooxygenase (TsaB, TsaM) (needs or is activated by Fe2+, FMN, a [2Fe-2S] iron-sulfur cluster)
2. NAD+ + 4-sulfobenzyl alcohol <=> NADH + H+ + 4-sulfobenzaldehyde
   catalysed by: TsaC
3. 4-sulfobenzaldehyde + H2O + NAD+ <=> 4-sulfobenzoate + NADH + 2 H+
   catalysed by: TsaD
4. NADH + 4-sulfobenzoate + O2 => sulfite + protocatechuate + NAD+
   catalysed by: 4-sulfobenzoate 3,4-dioxygenase (PsbC, PsbA) (needs or is activated by FMN, a [2Fe-2S] iron-sulfur cluster, Fe2+)
